# bZIP transcription factor complex, BATF2-CEBPE
Organism: Homo sapiens
Complex Portal accession: CPX-7067
Also called: CEBPE-BATF2 transcription factor complex
Assembly: Heterodimer

Transcription factor complex which binds to a specific DNA consensus sequence to regulate transcription. The DNA recognition sequence depends on the composition of the bZIP dimer with the complex either binding to the preferred region of one of the partners or to a novel bZIP cognate site.

Properties: Dimerization is mediated by the basic leucine-zipper (bZIP) 60-80 amino acid domain, consisting of a highly conserved DNA binding basic region and a more diversified leucine zipper dimerization region. The latter domain adopts an alpha helical structure where leucine, or leucine-like, side chains line up on the same side of the helix and interact with the alpha helix of the leucine zipper of the other family member to enable dimer formation. DNA binding specificity appears to be linked to low-affinity binding sites which guide transcription factors to their cognate target sites.

Gene Ontology: regulation of transcription by RNA polymerase II (GO:0006357); nucleus (GO:0005634); RNA polymerase II transcription regulatory region sequence-specific DNA binding (GO:0000977); DNA-binding transcription factor activity, RNA polymerase II-specific (GO:0000981); RNA polymerase II transcription regulator complex (GO:0090575)

Components:
1. CEBPE (CCAAT/enhancer-binding protein epsilon, UniProt Q15744), 1 copy
2. BATF2 (Basic leucine zipper transcriptional factor ATF-like 2, UniProt Q8N1L9), 1 copy

Evidence: physical interaction evidence used in manual assertion (ECO:0000353); intact:EBI-26589371
References: PMID 28186491, PMID 23661758